MNXR151468: Formation of Phenyl-Lactate

Reaction: NADH (MNXM10) + H(+) (MNXM1) + 3-phenylpyruvate (MNXM730221) = 3-phenyllactate (MNXM726664) + NAD(+) (MNXM8)
Mass and charge balanced.
EC numbers: 1.1; 1.1.1.27 (L-lactate dehydrogenase); 1.1.1.272 (D-2-hydroxyacid dehydrogenase (NADP(+)))

The same reaction in each source database:
- BiGG PHLAC (Formation of Phenyl-Lactate): H+ + Nicotinamide adenine dinucleotide - reduced + Phenylpyruvate = Nicotinamide adenine dinucleotide + Phenyllactate
- Rhea 52688: 3-phenyllactate + NAD(+) = 3-phenylpyruvate + NADH + H(+)
- SABIO-RK 9871: NADH + H+ + Phenylpyruvate = NAD+ + 2-Hydroxy-3-phenylpropanoic acid
- VMH PHLAC: Nicotinamide adenine dinucleotide + Phenyllactate => h + Nicotinamide adenine dinucleotide - reduced + keto-phenylpyruvate
